Regulon: RGT1 regulon
Organism: Candida albicans SC5314
Source: YEASTRACT+
Targets: 50 genes: 0 with DNA binding evidence, 50 with expression evidence, 0 with both
Sign: positive means that the factor raises the gene's expression
Systematic name: C4_02540W_A
Product: Rgt1p

RT-PCR - wt vs TF mutant (indirect evidence; PMID 17030998). Strain SC5314. Condition: 0,05% glucose. Genes negatively regulated (3):
HGT10, HGT12, KAR2

RT-PCR - wt vs TF mutant (indirect evidence; PMID 17605131). Strain SC5314. Condition: 5% glycerol. Genes positively regulated (24):
ATO1, ATO2, C2_08260W_A, C4_04020C_A, C7_03560W_A, SLP3, PPP1, CSA2, CTN1, FET34, FRP1, FRP3, GAP2, GIT1, HGT17, HGT8, IHD1, JEN1, JEN2, OPT4, PGA7, RGT1, TEF4, TRY4

RT-PCR - wt vs TF mutant (indirect evidence; PMID 17605131). Strain SC5314. Condition: 5% glycerol. Genes negatively regulated (25):
C1_11080W_A, C4_05900C_A, C5_03510C_A, C6_02560W_A, CMK1, DOG1, EBP7, GAL1, GCA2, HGT1, HGT12, HGT13, HGT2, HGT6, HXK2, HXT5, KAR2, MIG1, NGT1, PAD1, QDR1, RHR2, ROD1, STD1, UBC15

RT-PCR - wt vs TF mutant (indirect evidence; PMID 29154829). Strain SN250. Condition: YPG growth at 30.C. Genes negatively regulated (1):
HGT12
